Profiling of Concanavalin A-Binding Glycoproteins in Human Hepatic Stellate Cells Activated with Transforming Growth FactorB1
Profiling of Concanavalin A-Binding Glycoproteins in Human Hepatic Stellate Cells Activated with Transforming Growth Factor-β1. Yannan Qin, et al. Molecules. 2014 Dec;19(12):19845-19867. PMC6270946, F3a

KEGG pathway analysis and functional protein association networks. (A,B) show the CBGs mapped to the KEGG pathways of protein processing in the ER and calcium signaling. The CBGs involved in these networks are labeled with a red frame; (C,D) display the potential interactions among total CBGs and show the CBGs that were determined to show significant correlations by STRING analysis.

Automatic matches of the figure's words to Homo sapiens gene names (unchecked): CANX, GRP, LSM4, LGALSL, UCMA, BATF2, HM13, GDF10, HSPA5, GLE1, LMAN2, POLA1, RRBP1, EIF3A, CD109, CALCR, CALR, SLC6A8, LMAN1L, DDOST, MCF2L, EDC4, F8A1, F8A2, F8A3, TRAM1, TICAM2, TMED7-TICAM2, S100B, HSP90B1, PLAA, BMX, EPHA3, OS9, EDEM1, UBQLN2, UBQLN1, ZUP1, SVIP, NGLY1, ACP5, CD40LG, TRAF2, TRRAP, TDRD7, SCYL1, EIF2AK3, ATF6, SPTBN1, TANK, GABPA, NFE2L2, RBM14, KANK2, CACYBP, TP53INP1, TSACC, RBM14-RBM4, MBTPS2, AMFR, CD40, ARHGEF7, ASCC1, H3P40, MAP2K7, EPHB6, DNLZ, STUB1, MARCHF6, C1QA, C1QB, C1QC, C1R, C1S, UBE2G1, XBP1P1, ATF4, MAPK8, MAPK9, MAPK10, PDLIM5, SELENOS, UBR2, RBX1, APEH, SYVN1, USE1, UBE2Z, CUL1, CUL2, CUL3, CUL4A, CUL4B, CUL5, CUL7, UBE2G2, UBE2J1, UBE2J2, FBP1, FOLR1, FOLR2, FUBP1, RAB14, SKP1, DDIT3, PSMD12, SULT1E1, SPP1, FOLR3
